A drug group

## Class
Respiratory system agent
DG01616  Xanthine derivative
DG01612  Xanthine-type central nervous system stimulant

The drug group described above: Fenetylline
KEGG drug group DG00971
Also called: Fenethylline

## Members
D07944  Fenetylline (INN)
D04147  Fenethylline hydrochloride (USAN)

## Comment
ATC code: N06BA10
